Curated chemical-gene interactions, Comparative Toxicogenomics Database
Organism: Homo sapiens

The compound results in increased expression of mRNA:
- CYP4F2 (PMID 21205922)

The compound results in increased expression of:
- SOD2 (PMID 25766656)

Effects on cell and tissue processes:
- the compound results in decreased cell population proliferation, in HCT116 Cells (PMID 25024815)
- the compound results in decreased cell population proliferation, in HT29 Cells (PMID 25024815)
- the compound results in decreased cell population proliferation, in Caco-2 Cells (PMID 25024815)
- the compound results in decreased cell population proliferation, in Colon, Cell Line, Tumor (PMID 25024815)
- the compound results in decreased glucose import across plasma membrane, in HCT116 Cells (PMID 25024815)
- the compound results in decreased glucose import across plasma membrane, in HT29 Cells (PMID 25024815)
- the compound results in decreased lactate biosynthetic process, in HCT116 Cells (PMID 25024815)
- the compound results in decreased lactate biosynthetic process, in HT29 Cells (PMID 25024815)

Compound: 4-hydroxy-3-(4-(2-hydroxyphenyl)phenyl)-6-oxo-7H-thieno(2,3-b)pyridine-5-carbonitrile (MeSH C512408)
